ent-copalyl diphosphate synthase
EC 5.5.1.13
Class: Isomerases > Intramolecular lyases > Intramolecular lyases (only sub-subclass identified to date)
Systematic name: ent-copalyl-diphosphate lyase (ring-opening)
Also called: ent-kaurene synthase A; ent-kaurene synthetase A; ent-CDP synthase; ent-copalyl-diphosphate lyase (decyclizing)

Reaction
- geranylgeranyl diphosphate = ent-copalyl diphosphate

Reactions in KEGG
- Geranylgeranyl diphosphate <=> ent-Copalyl diphosphate (R02068)

Substrates
- geranylgeranyl diphosphate

Products
- ent-copalyl diphosphate

Pathways
- Diterpenoid biosynthesis (map00904)
- Metabolic pathways (map01100)
- Biosynthesis of secondary metabolites (map01110)

Comment
- Part of a bifunctional enzyme involved in the biosynthesis of kaurene. See also EC 4.2.3.19 (ent-kaurene synthase)

Orthologs
- ent-copalyl diphosphate synthase (K04120): Arabidopsis GA1
- ent-copalyl diphosphate/ent-kaurene synthase (CPS-KS, K20657)
- ent-copalyl diphosphate/ent-kaurene/ent-beyerene synthase (CPS-KS, K27636)

History
- EC 5.5.1.13 created 2002

References
- Fall RR and West CA. Purification and properties of kaurene synthetase from Fusarium moniliforme. J Biol Chem 246:6913-28 (1971) PMID:4331199
- Sun TP and Kamiya Y. The Arabidopsis GA1 locus encodes the cyclase ent-kaurene synthetase A of gibberellin biosynthesis. Plant Cell 6:1509-18 (1994) PMID:7994182
- Kawaide H et al. Ent-kaurene synthase from the fungus Phaeosphaeria sp. L487. cDNA isolation, characterization, and bacterial expression of a bifunctional diterpene cyclase in fungal gibberellin biosynthesis. J Biol Chem 272:21706-12 (1997) PMID:9268298
- Toyomasu T et al. Cloning of a full-length cDNA encoding ent-kaurene synthase from Gibberella fujikuroi: functional analysis of a bifunctional diterpene cyclase. Biosci Biotechnol Biochem 64:660-4 (2000) PMID:10803977
